# 3-(3'-methylthio)propylmalate:NAD+ oxidoreductase (decarboxylating)
KEGG reaction R08625

## Equation
3-(3'-Methylthio)propylmalic acid + NAD+ <=> 2-Oxo-6-methylthiohexanoic acid + CO2 + NADH + H+

## Compounds
- NAD+ (C00003, C21H28N7O14P2)
- NADH (C00004, C21H29N7O14P2)
- CO2 (C00011, CO2)
- H+ (C00080, H)
- 3-(3'-Methylthio)propylmalic acid (C17215, C8H14O5S)
- 2-Oxo-6-methylthiohexanoic acid (C17216, C7H12O3S)

## Substrate-product pairs
- 3-(3'-Methylthio)propylmalic acid / 2-Oxo-6-methylthiohexanoic acid (RC00114)

## Pathways
- Glucosinolate biosynthesis (map00966)
- 2-Oxocarboxylic acid metabolism (map01210)

## Enzymes
- (EC 1.1.1.-)

## Orthologs
- 3-isopropylmalate/methylthioalkylmalate dehydrogenase (MAM-D, IMDH3, K21360): Arabidopsis IMD1

## Comment
- two-step reaction (similar to R10052, R04426+R01652)
